A compound

Properties
* Formula: C10H18O
* Exact mass: 154.1358
* Mol weight: 154.25

Reactions
* Geranyl diphosphate + H2O <=> this compound + Diphosphate (R02004, EC 4.2.3.10)
* this compound + NAD+ <=> (1S,4R)-(+)-Fenchone + NADH + H+ (R09984, EC 1.1.1.322)
* this compound + NADP+ <=> (1S,4R)-(+)-Fenchone + NADPH + H+ (R09985, EC 1.1.1.322)

Pathways
* Monoterpenoid biosynthesis (map00902)
* Biosynthesis of terpenoids and steroids (map01062)
* Biosynthesis of secondary metabolites (map01110)

Classification
* Lipids > PR  Prenol lipids > PR01 Isoprenoids > PR0102 C10 isoprenoids (monoterpenes) > PR010212 Bicyclic monoterpenoids
* Phytochemical compounds > Terpenoids > Monoterpenoids (C10) > Cyclic monoterpenes

This compound is (-)-endo-Fenchol.
KEGG compound C02344
Also called: (-)-alpha-Fenchyl alcohol

Cross-references
* CAS: 512-13-0
* PubChem: 5393
* ChEBI: 15405
* LIPIDMAPS: LMPR0102120005
* KNApSAcK: C00035801
* J-GLOBAL: J7.537J
